Organism: Staphylococcus aureus (strain MW2)

Sub-pathway: 1,4-dihydroxy-2-naphthoate from chorismate
Step 2 of 7: 2-succinyl-5-enolpyruvyl-6-hydroxy-3-cyclohexene-1-carboxylate synthase, gene menD (MW0927), UniProt Q8NXA2, EC 2.2.1.9
  isochorismate + 2-oxoglutarate + H(+) = 5-enolpyruvoyl-6-hydroxy-2-succinyl-cyclohex-3-ene-1-carboxylate + CO2 [RHEA:25593]
  Cofactors: Mg(2+), Mn(2+), thiamine diphosphate
  Function: Catalyzes the thiamine diphosphate-dependent decarboxylation of 2-oxoglutarate and the subsequent addition of the resulting succinic semialdehyde-thiamine pyrophosphate anion to isochorismate to yield 2-succinyl-5-enolpyruvyl-6-hydroxy-3-cyclohexene-1-carboxylate (SEPHCHC).
  Evidence for the pathway: by sequence model
Step 5 of 7: 2-succinylbenzoate--CoA ligase, gene menE (MW1735), UniProt Q8NVZ4, EC 6.2.1.26
  2-succinylbenzoate + ATP + CoA = 2-succinylbenzoyl-CoA + AMP + diphosphate [RHEA:17009]
  Function: Converts 2-succinylbenzoate (OSB) to 2-succinylbenzoyl-CoA (OSB-CoA).
  Evidence for the pathway: by sequence model
Step 6 of 7: 1,4-dihydroxy-2-naphthoyl-CoA synthase, gene menB (MW0929), UniProt Q8NXA0, EC 4.1.3.36
  2-succinylbenzoyl-CoA + H(+) = 1,4-dihydroxy-2-naphthoyl-CoA + H2O [RHEA:26562]
  Cofactors: hydrogencarbonate
  Function: Converts o-succinylbenzoyl-CoA (OSB-CoA) to 1,4-dihydroxy-2-naphthoyl-CoA (DHNA-CoA).
  Evidence for the pathway: by sequence model

Pathway: 1,4-dihydroxy-2-naphthoate biosynthesis (quinol/quinone metabolism) in Staphylococcus aureus (strain MW2).
